CWC22 (SGD:S000003510)
Organism: Saccharomyces cerevisiae S288C
Type: Gene Ontology causal activity model

Annotated activities:
- CWC22 has no recorded molecular function [no data found: GO_REF:0000015]
- CWC22 acts in mRNA splicing, via spliceosome [direct assay: PMID 20956557]
Other statements:
- CWC22 (part of U2-type spliceosomal complex) [direct assay: PMID 11884590]